Linalool (cpd02471) in ModelSEED biochemistry

formula C10H18O, charge 0, mass 154.0; SMILES C=CC(C)(O)CCC=C(C)C; InChIKey CDOSHBSSFJOMGT-UHFFFAOYSA-N

Synonyms: 2,6-dimethylocta-2,7-dien-6-ol; 3,7-Dimethylocta-1,6-dien-3-ol; 3,7-dimethylocta-1,6-dien-3-ol; beta-linalool; linalyl alcohol

KEGG C03985; ChEBI 17580

Formed in:
- H2O + Geranyldiphosphate => PPi + Linalool (rxn07448, EC 4.2.3.26)
Consumed in:
- O2 + Linalool + AH2 <=> H2O + (E)-3,7-Dimethylocta-1,6-diene-3,8-diol + A (rxn06667, EC 1.14.13.151, 1.14.99.28)
- 2 NADH + 2 O2 + 2 H+ + Linalool => 3 H2O + 2 NAD + (6E)-8-Oxolinalool (rxn16763, EC 1.14.13.151)
- NADH + O2 + H+ + Linalool => H2O + NAD + (E)-3,7-Dimethylocta-1,6-diene-3,8-diol (rxn39458)
- O2 + Linalool + reduced [NADPH--hemoprotein reductase] <=> H2O + H+ + (E)-3,7-Dimethylocta-1,6-diene-3,8-diol + oxidized [NADPH--hemoprotein reductase] (rxn50080)
- 2 O2 + Linalool + 2 reduced [NADPH--hemoprotein reductase] <=> 3 H2O + 2 H+ + (6E)-8-Oxolinalool + 2 oxidized [NADPH--hemoprotein reductase] (rxn50084)
- Linalool <=> Geraniol (rxn53744)